The new method was tested on the limonene and isopentenol metabolic pathways
A machine learning approach to predict metabolic pathway dynamics from time-series multiomics data. Zak Costello, et al. NPJ Syst Biol Appl. 2018;4:19. PMC5974308, Fig. 3

The new method was tested on the limonene and isopentenol metabolic pathways. The limonene (blue) and isopentenol (red) producing pathways are variants of the mevalonate pathway. Time-series proteomics and metabolomics data are used to learn the dynamics of both the isopentenol and limonene producing strains. Additionally, a kinetic model is created and compared to the machine learning approach for the more complex limonene production pathway (Fig. ). This pathway model is also used to generate simulated data to further evaluate the scaling properties of the proposed machine learning approach. See the original data set for enzyme and metabolite acronyms
